Target: SEC22C
Organism: Homo sapiens
Identifier: Q9BRL7
Protein name: Vesicle-trafficking protein SEC22c

Regulation collected from pathway and interaction resources:
FOXP3 (Forkhead box protein P3) regulates transcription of SEC22C [HTRIdb; PMID 20554955]
Binding partners, no direction known: FATE1 [HINT, IntAct; PMID 26871637, 25416956]

Intercellular roles and location: intracellular, transmembrane